# Rv3405c regulon

Organism: Mycobacterium tuberculosis H37Rv
Source: Abasy Atlas

Activated targets (1):
- Rv3405c, HTH-type transcriptional regulator: weak evidence

Targets with no stated sign (5):
- espA, ESX-1 secretion-associated protein EspA: weak evidence
- rpoB, DNA-directed RNA polymerase subunit beta: weak evidence
- pks6, membrane bound polyketide synthase: weak evidence
- Rv3406, dioxygenase: weak evidence
- Rv1116, hypothetical protein: weak evidence

Regulator gene: HTH-type transcriptional regulator
